Pnpla2, patatin-like phospholipase domain containing 2 (Rattus norvegicus)

Lipid-related gene in the LIPID MAPS Proteome Database (LMP013450). Gene ID 361676. UniProt P0C548.

Synonyms: RGD1309044;
Alternate names: patatin-like phospholipase domain-containing protein 2; adipose triglyceride lipase;
Map Location: 1q41
EC Number: 3.1.1.3
Catalytic Activity: Triacylglycerol + H(2)O = diacylglycerol + a carboxylate.
Function: Catalyzes the initial step in triglyceride hydrolysis in adipocyte and non-adipocyte lipid droplets. Also has acylglycerol transacylase activity. May act coordinately with LIPE/HLS within the lipolytic cascade. Regulates adiposome size and may be involved in the degradation of adiposomes. May play an important role in energy homeostasis. May play a role in the response of the organism to starvation, enhancing hydrolysis of triglycerides and providing free fatty acids to other tissues to be oxidized in situations of energy depletion (By similarity)
Induction: Increased by rosiglitazone in subcutaneous and visceral white adipose tissue
Pathway: Glycerolipid metabolism; triacylglycerol degradation.
Ptm: May be phosphorylated
Ptm: Phosphorylation at Ser-398 by PKA is increased during fasting and moderate intensity exercise, and moderately increases lipolytic activity
Similarity: Contains 1 patatin domain
Subcellular Location: Lipid droplet . Cell membrane {ECO:0000250}; Single-pass type II membrane protein .
Subunit: Interacts with ABHD5; this association stimulates PNPLA2 triglyceride hydrolase activity (By similarity). Interacts with SERPINF1; interacts at one site of interaction (By similarity). Despite a colocalization in lipid droplets, it probably does not interact with PLIN (By similarity). Interacts with PLIN5; prevents interaction with ABHD5. {ECO:0000250, ECO:0000269 PubMed:23408028, ECO:0000269 PubMed:24303154}.
KEGG pathways: Acylglycerol degradation; Glycerolipid metabolism; Metabolic pathways
Reactome pathways: Acyl chain remodeling of DAG and TAG; Glycerophospholipid biosynthesis; Metabolism; Metabolism of lipids and lipoproteins; Phospholipid metabolism
GO function: triglyceride lipase activity (ISS)
GO process: negative regulation of sequestering of triglyceride (ISS); positive regulation of triglyceride catabolic process (ISS); triglyceride catabolic process (IEA)
GO component: integral component of membrane (IEA); lipid particle (IEA); plasma membrane (IEA)
Domains: Acyl transferase/acyl hydrolase/lysophospholipase; Patatin/Phospholipase A2-related